Benzoate degradation in Escherichia coli ABU 83972
Subsystem of iECABU_c1320, a genome-scale metabolic model of Escherichia coli ABU 83972. It holds 1 reaction and 1 gene.

1. 3-oxoadipyl-CoA thiolase (3OXCOAT), EC 2.3.1.16, 2.3.1.174
   CoA + 3-Oxoadipyl-CoA → Acetyl-CoA + Succinyl-CoA  (cytosol)
   Genes: yqeF
   Rhea 19482, 19483; KEGG R00829; MetaNetX MNXR94967